MNXR156152: Endotoxin Synthesis phosphotransferase n C14 1

Reaction: KDO 2 lipid A (MNXM1093281) + 1,2-ditetradec-7-enoyl-sn-glycerol 3-phosphate (MNXM90512) = KDO 2 lipid A with 1 diphosphate (MNXM1093283) + 1,2-Diacyl-sn-glycerol (ditetradec-7-enoyl, n-C14:1) (MNXM4940)
Not balanced or not checked.

The same reaction in each source database:
- BiGG EDTXSF141 (Endotoxin Synthesis phosphotransferase n C14 1): 1,2-Diacyl-sn-glycerol (ditetradec-7-enoyl, n-C14:1) + KDO 2  lipid  A  with 1 diphosphate C110H196N2O42P3 = 1,2-ditetradec-7-enoyl-sn-glycerol 3-phosphate + KDO 2  lipid  A  C110H196N2O39P2
